# IL2RB
Type: protein
Organism: Homo sapiens
Identifier: P14784
Protein name: Interleukin-2 receptor subunit beta

Targets:
1. IL2RB up-regulates JAK1 by binding. PMID 24737791
2. IL2RB up-regulates SHC1 by binding. PMID 24737791